3-Chloro-2-methyldienelactone (cpd19575) in ModelSEED biochemistry

formula C7H4ClO4, charge -1, mass 188.0; SMILES CC1=C(Cl)/C(=C\C(=O)[O-])OC1=O; InChIKey OYEYSZZDZDSDCR-DUXPYHPUSA-M

Synonyms: 3-chloro-2-methyl-dienelactone

KEGG C18309; MetaCyc CPD-10849

Formed in:
- 3,5-Dichloro-2-methylmuconolactone <=> H+ + Cl- + 3-Chloro-2-methyldienelactone (rxn16079, EC 5.5.1.7)
- H+ + 3-Chloro-2-methylmaleylacetate => H2O + 3-Chloro-2-methyldienelactone (rxn16082, EC 3.1.1.45)